A mathematical model (Arabidopsis thaliana)

Compartments: default (size 1) BTO:0000316; def (size 1) GO:0005623

Species
- cCOP1c [def]: protein; initial 0.3269; UniProt P43254 COP1; GO:0005737
- cCOP1d [def]: protein; initial 0.2566; UniProt P43254 COP1; GO:0005634
- cCOP1n [def]: protein; initial 0.65; UniProt P43254 COP1; GO:0005634
- cE3 [def]: protein; initial 0.1503; UniProt O82804 ELF3
- cE3_m [def]: protein; initial 0.2991; UniProt O82804 ELF3; CHEBI:33699
- cE3n [def]: protein; initial 0.0286; UniProt O82804 ELF3; GO:0005634
- cE4 [def]: protein; initial 0.207; UniProt O04211 ELF4
- cE4_m [def]: protein; initial 0.1012; UniProt O04211 ELF4; CHEBI:33699
- cEC [def]: protein; initial 0.0709; UniProt O82804 ELF3; UniProt O04211 ELF4; UniProt F4J959
- cEG [def]: protein; initial 0.0041; UniProt Q9SQI2 GI; UniProt O82804 ELF3
- cG [def]: protein; initial 0.0196; UniProt Q9SQI2 GI
- cG_m [def]: protein; initial 0.1017; UniProt Q9SQI2 GI; CHEBI:33699
- cL [def]: protein; initial 0.506; UniProt Q6R0H1 LHY; UniProt P92973 CCA1
- cLUX [def]: protein; initial 0.576; UniProt F4J959
- cLUX_m [def]: protein; initial 0.1012; UniProt F4J959; CHEBI:33699
- cL_m [def]: protein; initial 1.0151; UniProt P92973 CCA1; UniProt Q6R0H1 LHY; CHEBI:33699
- cLm [def]: protein; initial 0.0788; UniProt Q6R0H1 LHY; UniProt P92973 CCA1
- cNI [def]: protein; initial 0.0697; UniProt Q6LA42 APRR5
- cNI_m [def]: protein; initial 0.0731; UniProt Q9LVG4 APRR3; CHEBI:33699
- cP [def]: protein; initial 0.956; GO:0003675
- cP7 [def]: protein; initial 0.1167; UniProt Q93WK5 APRR7
- cP7_m [def]: protein; initial 0.4016; UniProt Q93WK5 APRR7; CHEBI:33699
- cP9 [def]: protein; initial 0.0238; UniProt Q8L500 APRR9
- cP9_m [def]: protein; initial 0.0658; UniProt Q8L500 APRR9; CHEBI:33699
- cT [def]: protein; initial 0.0435; UniProt Q9LKL2 APRR1
- cT_m [def]: protein; initial 0.0977; UniProt Q9LKL2 APRR1; CHEBI:33699
- cZG [def]: protein; initial 0.0755; UniProt Q9SQI2 GI; UniProt Q94BT6 ADO1
- cZTL [def]: protein; initial 0.2505; UniProt Q94BT6 ADO1
- s1 [def]: degraded; initial 0
- s2 [def]: degraded; initial 0
- s3 [def]: degraded; initial 0
- s4 [def]: degraded; initial 0
- s5 [def]: degraded; initial 0
- s6 [def]: degraded; initial 0
- s7 [def]: degraded; initial 0
- s8 [def]: degraded; initial 0
- s9 [def]: degraded; initial 0
- s10 [def]: degraded; initial 0
- s11 [def]: degraded; initial 0
- s12 [def]: degraded; initial 0
- s13 [def]: degraded; initial 0
- s14 [def]: degraded; initial 0
- s15 [def]: degraded; initial 0
- s16 [def]: degraded; initial 0
- s17 [def]: degraded; initial 0
- s18 [def]: degraded; initial 0
- s19 [def]: degraded; initial 0
- s20 [def]: degraded; initial 0
- s21 [def]: degraded; initial 0
- s22 [def]: degraded; initial 0
- s23 [def]: degraded; initial 0
- s24 [def]: degraded; initial 0
- s25 [def]: degraded; initial 0
- s26 [def]: degraded; initial 0
- s27 [def]: degraded; initial 0
- s28 [def]: degraded; initial 0
- s29 [def]: degraded; initial 0
- s30 [def]: degraded; initial 0
- s31 [def]: degraded; initial 0
- s32 [def]: degraded; initial 0
- s33 [def]: degraded; initial 0
- s34 [def]: degraded; initial 0
- s35 [def]: degraded; initial 0
- s36 [def]: degraded; initial 0
- s37 [def]: degraded; initial 0
- s38 [def]: degraded; initial 0
- s39 [def]: degraded; initial 0
- s40 [def]: degraded; initial 0
- s41 [def]: degraded; initial 0
- s42 [def]: degraded; initial 0
- s43 [def]: degraded; initial 0
- s44 [def]: degraded; initial 0
- s45 [def]: degraded; initial 0
- s46 [def]: degraded; initial 0
- s47 [def]: degraded; initial 0
- s48 [def]: degraded; initial 0
- s49 [def]: degraded; initial 0
- s50 [def]: degraded; initial 0
- s51 [def]: degraded; initial 0

Reactions
1. cL_m_trscr: s1 [def] => cL_m [def]
   catalysts: cNI [def], cP [def], cP7 [def], cP9 [def], cT [def]
   rate = def * (lightfun(time, lightOffset, lightAmplitude, cyclePeriod, photoPeriod, phase, twilightPeriod) * q1 * cP + n1 * g1^a / ((cP9 + cP7 + cNI + cT)^a + g1^a))
   GO:0009299
2. cL_m_degr: cL_m [def] => s2 [def]
   rate = def * (m2 + (m1 - m2) * lightfun(time, lightOffset, lightAmplitude, cyclePeriod, photoPeriod, phase, twilightPeriod)) * cL_m
   GO:0006402
3. cL_trsl: s3 [def] => cL [def]
   catalyst: cL_m [def]
   rate = def * cL_m * (p1 * lightfun(time, lightOffset, lightAmplitude, cyclePeriod, photoPeriod, phase, twilightPeriod) + p2)
   GO:0006412
4. cL_degr: cL [def] => s4 [def]
   rate = def * function_4_cL_degr(c, cL, def, g3, m3, p3)
   GO:0030163
5. cL_modif: s5 [def] => cLm [def]
   catalyst: cL [def]
   rate = def * function_4_cL_modif(c, cL, def, g3, p3)
6. cLm_degr: cLm [def] => s6 [def]
   rate = def * function_4_cLm_degr(cLm, def, m4)
   GO:0030163
7. cP_trsl: s7 [def] => cP [def]
   rate = def * p7 * (1 - lightfun(time, lightOffset, lightAmplitude, cyclePeriod, photoPeriod, phase, twilightPeriod)) * (1 - cP)
   GO:0006412
8. cP_degr: cP [def] => s8 [def]
   rate = def * m11 * cP * lightfun(time, lightOffset, lightAmplitude, cyclePeriod, photoPeriod, phase, twilightPeriod)
   GO:0030163
9. cP9_m_trscr: s9 [def] => cP9_m [def]
   catalysts: cEC [def], cL [def], cP [def]
   rate = def * (lightfun(time, lightOffset, lightAmplitude, cyclePeriod, photoPeriod, phase, twilightPeriod) * q3 * cP + (n4 + n7 * cL^e / (cL^e + g9^e)) * g8 / (cEC + g8))
   GO:0009299
10. cP9_m_degr: cP9_m [def] => s10 [def]
   rate = def * function_4_cP9_m_degr(cP9_m, def, m12)
   GO:0006402
11. cP9_trsl: s11 [def] => cP9 [def]
   catalyst: cP9_m [def]
   rate = def * function_4_cP9_trsl(cP9_m, def, p8)
   GO:0006412
12. cP9_degr: cP9 [def] => s12 [def]
   rate = def * (m13 + m22 * (1 - lightfun(time, lightOffset, lightAmplitude, cyclePeriod, photoPeriod, phase, twilightPeriod))) * cP9
   GO:0030163
13. cP7_m_trscr: s13 [def] => cP7_m [def]
   catalysts: cL [def], cLm [def], cP9 [def]
   rate = def * function_4_cP7_m_trscr(cL, cLm, cP9, def, e, f, g10, g11, n8, n9)
   GO:0009299
14. cP7_m_degr: cP7_m [def] => s14 [def]
   rate = def * function_4_cP7_m_degr(cP7_m, def, m14)
   GO:0006402
15. cP7_trsl: s15 [def] => cP7 [def]
   catalyst: cP7_m [def]
   rate = def * function_4_cP7_trsl(cP7_m, def, p9)
   GO:0006412
16. cP7_degr: cP7 [def] => s16 [def]
   rate = def * (m15 + m23 * (1 - lightfun(time, lightOffset, lightAmplitude, cyclePeriod, photoPeriod, phase, twilightPeriod))) * cP7
   GO:0030163
17. cNI_m_trscr: s17 [def] => cNI_m [def]
   catalysts: cLm [def], cP7 [def]
   rate = def * function_4_cNI_m_trscr(b, cLm, cP7, def, e, g12, g13, n10, n11)
   GO:0009299
18. cNI_m_degr: cNI_m [def] => s18 [def]
   rate = def * function_4_cNI_m_degr(cNI_m, def, m16)
   GO:0006402
19. cNI_trsl: s19 [def] => cNI [def]
   catalyst: cNI_m [def]
   rate = def * function_4_cNI_trsl(cNI_m, def, p10)
   GO:0006412
20. cNI_degr: cNI [def] => s20 [def]
   rate = def * (m17 + m24 * (1 - lightfun(time, lightOffset, lightAmplitude, cyclePeriod, photoPeriod, phase, twilightPeriod))) * cNI
   GO:0030163
21. cT_m_trscr: s21 [def] => cT_m [def]
   catalysts: cEC [def], cL [def]
   rate = def * function_4_cT_m_trscr_1(cEC, cL, def, e, g4, g5, n2)
   GO:0009299
22. cT_m_degr: cT_m [def] => s22 [def]
   rate = def * function_4_cT_m_degr(cT_m, def, m5)
   GO:0006402
23. cT_trsl: s23 [def] => cT [def]
   catalyst: cT_m [def]
   rate = def * function_4_cT_trsl(cT_m, def, p4)
   GO:0006412
24. cT_degr: cT [def] => s24 [def]
   catalysts: cZG [def], cZTL [def]
   rate = def * ((m6 + m7 * (1 - lightfun(time, lightOffset, lightAmplitude, cyclePeriod, photoPeriod, phase, twilightPeriod))) * cT * (p5 * cZTL + cZG) + m8 * cT)
   GO:0030163
25. cE4_m_trscr: s25 [def] => cE4_m [def]
   catalysts: cEC [def], cL [def]
   rate = def * function_4_cLUX_m_trscr(cEC, cL, def, e, g2, g6, n13)
   GO:0009299
26. cE4_m_degr: cE4_m [def] => s26 [def]
   rate = def * function_4_cE4_m_degr(cE4_m, def, m34)
   GO:0006402
27. cE4_trsl: s27 [def] => cE4 [def]
   catalyst: cE4_m [def]
   rate = def * function_4_cE4_trsl(cE4_m, def, p23)
   GO:0006412
28. cE4_degr: cE4 [def] => s28 [def]
   catalysts: cCOP1d [def], cCOP1n [def], cE3n [def], cLUX [def]
   rate = def * function_4_cE4_degr(cCOP1d, cCOP1n, cE3n, cE4, cLUX, def, m35, m36, m37, p21, p25, p26)
   GO:0030163
29. cE3_m_trscr: s29 [def] => cE3_m [def]
   catalyst: cL [def]
   rate = def * function_4_cE3_m_trscr(cL, def, e, g16, n3)
   GO:0009299
30. cE3_m_degr: cE3_m [def] => s30 [def]
   rate = def * function_4_cE3_m_degr(cE3_m, def, m26)
   GO:0006402
31. cE3_trsl: s31 [def] => cE3 [def]
   catalyst: cE3_m [def]
   rate = def * function_4_cE3_trsl(cE3_m, def, p16)
   GO:0006412
32. cE3_degr: cE3 [def] => s32 [def]
   catalyst: cCOP1c [def]
   rate = def * function_4_cE3_degr(cCOP1c, cE3, def, m9)
   GO:0030163
33. cE3n_import: cE3 [def] => cE3n [def]
   rate = def * function_4_cE3n_import(cE3, cE3n, def, p19, p20)
   GO:0015031
34. cE3n_degr: cE3n [def] => s33 [def]
   catalysts: cCOP1d [def], cCOP1n [def], cE4 [def], cG [def], cLUX [def]
   rate = def * function_4_cE3n_degr(cCOP1d, cCOP1n, cE3n, cE4, cG, cLUX, def, m19, m29, m30, m36, m37, p17, p21, p25, p26, p28, p29)
   GO:0030163
35. cLUX_m_trscr: s34 [def] => cLUX_m [def]
   catalysts: cEC [def], cL [def]
   rate = def * function_4_cE4_m_trscr_1(cEC, cL, def, e, g2, g6, n13)
   GO:0009299
36. cLUX_m_degr: cLUX_m [def] => s35 [def]
   rate = def * function_4_cLUX_m_degr(cLUX_m, def, m34)
   GO:0006402
37. cLUX_trsl: s36 [def] => cLUX [def]
   catalyst: cLUX_m [def]
   rate = def * function_4_cLUX_trsl(cLUX_m, def, p27)
   GO:0006412
38. cLUX_degr: cLUX [def] => s37 [def]
   catalysts: cCOP1d [def], cCOP1n [def], cE3n [def], cE4 [def]
   rate = def * function_4_cLUX_degr(cCOP1d, cCOP1n, cE3n, cE4, cLUX, def, m36, m37, m39, p21, p25, p26)
   GO:0030163
39. cCOP1c_trsl: s38 [def] => cCOP1c [def]
   rate = def * function_4_cCOP1c_trsl(def, n5)
   GO:0006412
40. cCOP1c_degr: cCOP1c [def] => s39 [def]
   rate = def * m27 * cCOP1c * (1 + p15 * (1 - lightfun(time, lightOffset, lightAmplitude, cyclePeriod, photoPeriod, phase, twilightPeriod)))
   GO:0030163
41. cCOP1n_import: cCOP1c [def] => cCOP1n [def]
   rate = def * function_4_cCOP1n_import(cCOP1c, def, p6)
   GO:0015031
42. cCOP1n_degr: cCOP1n [def] => s40 [def]
   rate = def * m27 * cCOP1n * (1 + p15 * lightfun(time, lightOffset, lightAmplitude, cyclePeriod, photoPeriod, phase, twilightPeriod))
   GO:0030163
43. cCOP1d_activ: cCOP1n [def] => cCOP1d [def]
   catalyst: cP [def]
   rate = def * (n6 * lightfun(time, lightOffset, lightAmplitude, cyclePeriod, photoPeriod, phase, twilightPeriod) * cP * cCOP1n + n14 * cCOP1n)
44. cCOP1d_degr: cCOP1d [def] => s41 [def]
   rate = def * m31 * (1 + m33 * (1 - lightfun(time, lightOffset, lightAmplitude, cyclePeriod, photoPeriod, phase, twilightPeriod))) * cCOP1d
   GO:0030163
45. cG_m_trscr: s42 [def] => cG_m [def]
   catalysts: cEC [def], cL [def], cP [def]
   rate = def * (lightfun(time, lightOffset, lightAmplitude, cyclePeriod, photoPeriod, phase, twilightPeriod) * q2 * cP + n12 * g14 / (cEC + g14) * g15^e / (cL^e + g15^e))
   GO:0009299
46. cG_m_degr: cG_m [def] => s43 [def]
   rate = def * function_4_cG_m_degr(cG_m, def, m18)
   GO:0006402
47. cG_trsl: s44 [def] => cG [def]
   catalyst: cG_m [def]
   rate = def * function_4_cG_trsl(cG_m, def, p11)
   GO:0006412
48. cG_degr: cG [def] => s45 [def]
   catalyst: cE3n [def]
   rate = def * function_4_cG_degr(cE3n, cG, def, m19, p17, p28, p29)
   GO:0030163
49. cG_cZTL_assoc: cG [def] + cZTL [def] <=> cZG [def]
   rate = def * (p12 * lightfun(time, lightOffset, lightAmplitude, cyclePeriod, photoPeriod, phase, twilightPeriod) * cZTL * cG - p13 * (1 - lightfun(time, lightOffset, lightAmplitude, cyclePeriod, photoPeriod, phase, twilightPeriod)) * cZG)
   GO:0006461
50. cZTL_trsl: s46 [def] => cZTL [def]
   rate = def * function_4_cZTL_trsl(def, p14)
   GO:0006412
51. cZTL_degr: cZTL [def] => s47 [def]
   rate = def * function_4_cZTL_degr(cZTL, def, m20)
   GO:0030163
52. cZG_degr: cZG [def] => s48 [def]
   rate = def * function_4_cZG_degr(cZG, def, m21)
   GO:0030163
53. cG_cE3_assoc: cE3 [def] + cG [def] => cEG [def]
   rate = def * function_4_cG_cE3_assoc(cE3, cG, def, p17)
   GO:0006461
54. cEG_degr: cEG [def] => s49 [def]
   catalysts: cCOP1c [def], cCOP1d [def], cCOP1n [def], cE3n [def], cG [def]
   rate = def * function_4_cEG_degr(cCOP1c, cCOP1d, cCOP1n, cE3n, cEG, cG, def, m10, m19, m9, p17, p18, p28, p29, p31)
   GO:0030163
55. cEC_form: s50 [def] => cEC [def]
   catalysts: cCOP1d [def], cCOP1n [def], cE3n [def], cE4 [def], cLUX [def]
   rate = def * function_4_cEC_form(cCOP1d, cCOP1n, cE3n, cE4, cLUX, def, m36, m37, p21, p25, p26)
   GO:0006461
56. cEC_degr: cEC [def] => s51 [def]
   catalysts: cCOP1d [def], cCOP1n [def], cE3n [def], cEG [def], cG [def]
   rate = def * (m36 * cCOP1n * cEC + m37 * cCOP1d * cEC + m32 * cEC * (1 + p24 * lightfun(time, lightOffset, lightAmplitude, cyclePeriod, photoPeriod, phase, twilightPeriod) * (p28 * cG / (p29 + m19 + p17 * cE3n) + (p18 * cEG + p17 * cE3n * p28 * cG / (p29 + m19 + p17 * cE3n)) / (m9 * cCOP1n + m10 * cCOP1d + p31))^d / ((p28 * cG / (p29 + m19 + p17 * cE3n) + (p18 * cEG + p17 * cE3n * p28 * cG / (p29 + m19 + p17 * cE3n)) / (m9 * cCOP1n + m10 * cCOP1d + p31))^d + g7^d)))
   GO:0030163

Functions
- function_4_cLUX_m_trscr(cEC, cL, def, e, g2, g6, n13) = n13 * g2 / (cEC + g2) * g6^e / (cL^e + g6^e) / def
- function_4_cL_m_trscr(L, a, cNI, cP, cP7, cP9, cT, def, g1, n1, q1) = (L * q1 * cP + n1 * g1^a / ((cP9 + cP7 + cNI + cT)^a + g1^a)) / def
- function_4_cL_trsl(L, cL_m, def, p1, p2) = cL_m * (p1 * L + p2) / def
- function_4_cL_m_degr(D, L, cL_m, def, m1, m2) = (m1 * L + m2 * D) * cL_m / def
- function_4_cL_degr(c, cL, def, g3, m3, p3) = (m3 * cL + p3 * cL^c / (cL^c + g3^c)) / def
- function_4_cL_modif(c, cL, def, g3, p3) = p3 * cL^c / (cL^c + g3^c) / def
- function_4_cLm_degr(cLm, def, m4) = m4 * cLm / def
- function_4_cP_trsl(L, cP, def, p7) = p7 * (1 - L) * (1 - cP) / def
- function_4_cP9_m_trscr_1(L, cEC, cL, cP, def, e, g8, g9, n4, n7, q3) = (L * q3 * cP + (n4 + n7 * cL^e / (cL^e + g9^e)) * g8 / (cEC + g8)) / def
- function_4_cP_degr(L, cP, def, m11) = m11 * cP * L / def
- function_4_cP9_m_degr(cP9_m, def, m12) = m12 * cP9_m / def
- function_4_cP9_trsl(cP9_m, def, p8) = p8 * cP9_m / def
- function_4_cP9_degr(D, cP9, def, m13, m22) = (m13 + m22 * D) * cP9 / def
- function_4_cP7_m_trscr(cL, cLm, cP9, def, e, f, g10, g11, n8, n9) = (n8 * (cLm + cL)^e / ((cLm + cL)^e + g10^e) + n9 * cP9^f / (cP9^f + g11^f)) / def
- function_4_cP7_m_degr(cP7_m, def, m14) = m14 * cP7_m / def
- function_4_cP7_trsl(cP7_m, def, p9) = p9 * cP7_m / def
- function_4_cP7_degr(D, cP7, def, m15, m23) = (m15 + m23 * D) * cP7 / def
- function_4_cCOP1c_degr(L, cCOP1c, def, m27, p15) = m27 * cCOP1c * (1 + p15 * L) / def
- function_4_cCOP1n_import(cCOP1c, def, p6) = p6 * cCOP1c / def
- function_4_cCOP1d_activ(L, cCOP1n, cP, def, n14, n6) = (n6 * L * cP * cCOP1n + n14 * cCOP1n) / def
- function_4_cCOP1d_degr(D, cCOP1d, def, m31, m33) = m31 * (1 + m33 * D) * cCOP1d / def
- function_4_cCOP1n_degr(L, cCOP1n, def, m27, p15) = m27 * cCOP1n * (1 + p15 * L) / def
- function_4_cG_m_trscr_1(L, cEC, cL, cP, def, e, g14, g15, n12, q2) = (L * q2 * cP + n12 * g14 / (cEC + g14) * g15^e / (cL^e + g15^e)) / def
- function_4_cG_m_degr(cG_m, def, m18) = m18 * cG_m / def
- function_4_cG_trsl(cG_m, def, p11) = p11 * cG_m / def
- function_4_cG_degr(cE3n, cG, def, m19, p17, p28, p29) = (m19 * cG + p28 * cG - p29 * p28 * cG / (p29 + m19 + p17 * cE3n)) / def
- function_4_cG_cZTL_assoc(D, L, cG, cZG, cZTL, def, p12, p13) = (p12 * L * cZTL * cG - p13 * D * cZG) / def
- function_4_cZTL_trsl(def, p14) = p14 / def
- function_4_cZG_degr(cZG, def, m21) = m21 * cZG / def
- function_4_cZTL_degr(cZTL, def, m20) = m20 * cZTL / def
- function_4_cG_cE3_assoc(cE3, cG, def, p17) = p17 * cE3 * cG / def
- function_4_cNI_m_trscr(b, cLm, cP7, def, e, g12, g13, n10, n11) = (n10 * cLm^e / (cLm^e + g12^e) + n11 * cP7^b / (cP7^b + g13^b)) / def
- function_4_cNI_m_degr(cNI_m, def, m16) = m16 * cNI_m / def
- function_4_cNI_trsl(cNI_m, def, p10) = p10 * cNI_m / def
- function_4_cNI_degr(D, cNI, def, m17, m24) = (m17 + m24 * D) * cNI / def
- function_4_cT_m_trscr_1(cEC, cL, def, e, g4, g5, n2) = n2 * g4 / (cEC + g4) * g5^e / (cL^e + g5^e) / def
- function_4_cT_m_degr(cT_m, def, m5) = m5 * cT_m / def
- function_4_cT_trsl(cT_m, def, p4) = p4 * cT_m / def
- function_4_cT_degr(D, cT, cZG, cZTL, def, m6, m7, m8, p5) = ((m6 + m7 * D) * cT * (p5 * cZTL + cZG) + m8 * cT) / def
- function_4_cE4_m_degr(cE4_m, def, m34) = m34 * cE4_m / def
- function_4_cE4_trsl(cE4_m, def, p23) = p23 * cE4_m / def
- function_4_cE4_degr(cCOP1d, cCOP1n, cE3n, cE4, cLUX, def, m35, m36, m37, p21, p25, p26) = (m35 * cE4 + p25 * cE4 * cE3n - p21 * p25 * cE4 * cE3n / (p26 * cLUX + p21 + m37 * cCOP1d + m36 * cCOP1n)) / def
- function_4_cE3_m_trscr(cL, def, e, g16, n3) = n3 * g16^e / (cL^e + g16^e) / def
- function_4_cE3_trsl(cE3_m, def, p16) = p16 * cE3_m / def
- function_4_cE3_m_degr(cE3_m, def, m26) = m26 * cE3_m / def
- function_4_cE3_degr(cCOP1c, cE3, def, m9) = m9 * cE3 * cCOP1c / def
- function_4_cE3n_import(cE3, cE3n, def, p19, p20) = (p19 * cE3 - p20 * cE3n) / def
- function_4_cE3n_degr(cCOP1d, cCOP1n, cE3n, cE4, cG, cLUX, def, m19, m29, m30, m36, m37, p17, p21, p25, p26, p28, p29) = (m29 * cE3n * cCOP1n + m30 * cE3n * cCOP1d + p25 * cE4 * cE3n - p21 * p25 * cE4 * cE3n / (p26 * cLUX + p21 + m37 * cCOP1d + m36 * cCOP1n) + p17 * cE3n * p28 * cG / (p29 + m19 + p17 * cE3n)) / def
- function_4_cLUX_m_degr(cLUX_m, def, m34) = m34 * cLUX_m / def
- function_4_cLUX_trsl(cLUX_m, def, p27) = p27 * cLUX_m / def
- function_4_cLUX_degr(cCOP1d, cCOP1n, cE3n, cE4, cLUX, def, m36, m37, m39, p21, p25, p26) = (m39 * cLUX + p26 * cLUX * p25 * cE4 * cE3n / (p26 * cLUX + p21 + m37 * cCOP1d + m36 * cCOP1n)) / def
- function_4_cCOP1c_trsl(def, n5) = n5 / def
- function_4_cEG_degr(cCOP1c, cCOP1d, cCOP1n, cE3n, cEG, cG, def, m10, m19, m9, p17, p18, p28, p29, p31) = (m9 * cEG * cCOP1c + p18 * cEG - p31 * (p18 * cEG + p17 * cE3n * p28 * cG / (p29 + m19 + p17 * cE3n)) / (m9 * cCOP1n + m10 * cCOP1d + p31)) / def
- function_4_cEC_form(cCOP1d, cCOP1n, cE3n, cE4, cLUX, def, m36, m37, p21, p25, p26) = p26 * cLUX * p25 * cE4 * cE3n / (p26 * cLUX + p21 + m37 * cCOP1d + m36 * cCOP1n) / def
- function_4_cEC_degr(L, cCOP1d, cCOP1n, cE3n, cEC, cEG, cG, d, def, g7, m10, m19, m32, m36, m37, m9, p17, p18, p24, p28, p29, p31) = (m36 * cCOP1n * cEC + m37 * cCOP1d * cEC + m32 * cEC * (1 + p24 * L * (p28 * cG / (p29 + m19 + p17 * cE3n) + (p18 * cEG + p17 * cE3n * p28 * cG / (p29 + m19 + p17 * cE3n)) / (m9 * cCOP1n + m10 * cCOP1d + p31))^d / ((p28 * cG / (p29 + m19 + p17 * cE3n) + (p18 * cEG + p17 * cE3n * p28 * cG / (p29 + m19 + p17 * cE3n)) / (m9 * cCOP1n + m10 * cCOP1d + p31))^d + g7^d))) / def
- function_4_cE4_m_trscr_1(cEC, cL, def, e, g2, g6, n13) = n13 * g2 / (cEC + g2) * g6^e / (cL^e + g6^e) / def
- lightfun(t, lightOffset, lightAmplitude, cyclePeriod, photoPeriod, phase, twilightPeriod) = lightOffset + 0.5 * lightAmplitude * (1 + tanh(cyclePeriod * ((t + phase) / cyclePeriod - floor(floor(t + phase) / cyclePeriod)) / twilightPeriod)) - 0.5 * lightAmplitude * (1 + tanh((cyclePeriod * ((t + phase) / cyclePeriod - floor(floor(t + phase) / cyclePeriod)) - photoPeriod) / twilightPeriod)) + 0.5 * lightAmplitude * (1 + tanh((cyclePeriod * ((t + phase) / cyclePeriod - floor(floor(t + phase) / cyclePeriod)) - cyclePeriod) / twilightPeriod))

Parameters
n1 = 2.6; n2 = 0.64; n3 = 0.29; n4 = 0.07; n5 = 0.23; n6 = 20; n7 = 0.2; n8 = 0.5; n9 = 0.2; n10 = 0.4; n11 = 0.6; n12 = 12.5
n13 = 1.3; n14 = 0.1; g1 = 0.1; g2 = 0.01; g3 = 0.6; g4 = 0.01; g5 = 0.15; g6 = 0.3; g7 = 0.6; g8 = 0.01; g9 = 0.3; g10 = 0.5
g11 = 0.7; g12 = 0.2; g13 = 1; g14 = 0.004; g15 = 0.4; g16 = 0.3; m1 = 0.54; m2 = 0.24; m3 = 0.2; m4 = 0.2; m5 = 0.3; m6 = 0.3
m7 = 0.7; m8 = 0.4; m9 = 1.1; m10 = 1; m11 = 1; m12 = 1; m13 = 0.32; m14 = 0.4; m15 = 0.7; m16 = 0.5; m17 = 0.5; m18 = 3.4
m19 = 0.2; m20 = 0.6; m21 = 0.08; m22 = 0.1; m23 = 1.8; m24 = 0.1; m25 = 1.8; m26 = 0.5; m27 = 0.1; m28 = 20; m29 = 5; m30 = 3
m31 = 0.3; m32 = 0.2; m33 = 13; m34 = 0.6; m35 = 0.3; m36 = 0.1; m37 = 0.8; m38 = 0.5; m39 = 0.3; a = 2; b = 2; c = 2
d = 2; e = 2; f = 2; p1 = 0.13; p2 = 0.27; p3 = 0.1; p4 = 0.56; p5 = 4; p6 = 0.6; p7 = 0.3; p8 = 0.6; p9 = 0.8
p10 = 0.54; p11 = 0.51; p12 = 3.4; p13 = 0.1; p14 = 0.14; p15 = 3; p16 = 0.62; p17 = 4.8; p18 = 4; p19 = 1; p20 = 0.1; p21 = 1
p22 = 0.5; p23 = 0.37; p24 = 10; p25 = 8; p26 = 0.3; p27 = 0.8; p28 = 2; p29 = 0.1; p30 = 0.9; p31 = 0.1; q1 = 1.2; q2 = 1.56
q3 = 2.8; L = 1 3600*second; D = 0 3600*second; E34 = 1; Gn = 1; EGn = 1; lightOffset = 0 3600*second; cyclePeriod = 24 3600*second; lightAmplitude = 1 3600*second; phase = 0 3600*second; twilightPeriod = 0.05 3600*second; photoPeriod = 12 3600*second

This is Pokhilko2012_CircClock_RepressilatorFeedbackloop (BioModels BIOMD0000000412).

Organism: Arabidopsis thaliana
Publication: PMID 22395476
Annotated as: GO:0042752

This model is from the article:
The clock gene circuit in Arabidopsis includes a repressilator with additional feedback loops
Pokhilko A, Fernández AP, Edwards KD, Southern MM, Halliday KJ, Millar AJ. Mol Syst Biol.2012 Mar 6;8:574. 22395476,
Abstract:
Circadian clocks synchronise biological processes with the day/night cycle, using molecular mechanisms that include interlocked, transcriptional feedback loops. Recent experiments identified the evening complex (EC) as a repressor that can be essential for gene expression rhythms in plants. Integrating the EC components in this role significantly alters our mechanistic, mathematical model of the clock gene circuit. Negative autoregulation of the EC genes constitutes the clock's evening loop, replacing the hypothetical component Y. The EC explains our earlier conjecture that the morning gene PSEUDO-RESPONSE REGULATOR 9 was repressed by an evening gene, previously identified with TIMING OF CAB EXPRESSION1 (TOC1). Our computational analysis suggests that TOC1 is a repressor of the morning genes LATE ELONGATED HYPOCOTYL and CIRCADIAN CLOCK ASSOCIATED1 rather than an activator as first conceived. This removes the necessity for the unknown component X (or TOC1mod) from previous clock models. As well as matching timeseries and phase-response data, the model provides a new conceptual framework for the plant clock that includes a three-component repressilator circuit in its complex structure.